SPL-334
Mus musculus, Comparative Toxicogenomics Database, MeSH C000602674

SPL-334 results in decreased activity of protein:
- Adh5 (PMID 26209236)

Interactions in context:
- [SPL-334 results in decreased activity of ADH5 protein] which results in decreased metabolism of S-Nitrosoglutathione (PMID 26209236)
- SPL-334 inhibits the reaction [Bleomycin results in increased expression of CCL2 protein] (PMID 26209236)
- [SPL-334 co-treated with Bleomycin] results in increased expression of IFNG protein (PMID 26209236)
- SPL-334 inhibits the reaction [Bleomycin results in increased expression of IL6 protein] (PMID 26209236)
- SPL-334 inhibits the reaction [Bleomycin results in increased expression of TGFB1 protein] (PMID 26209236)

Effects on cell and tissue processes:
- SPL-334 inhibits the reaction [Bleomycin results in increased lymphocyte migration], in Lung (PMID 26209236)
